# Bckdk, branched chain ketoacid dehydrogenase kinase (Mus musculus)

Lipid-related gene in the LIPID MAPS Proteome Database (LMP002817). Gene ID 12041. UniProt O55028.

Synonyms: AI327402
Alternate names: [3-methyl-2-oxobutanoate dehydrogenase [lipoamide]] kinase, mitochondrial; BCKDHKIN; BCKD-kinase; branched-chain alpha-ketoacid dehydrogenase kinase
Map Location: 7 F3 7
EC Number: 2.7.11.4
Catalytic Activity: ATP + [3-methyl-2-oxobutanoate dehydrogenase (acetyl-transferring)] = ADP + [3-methyl-2-oxobutanoate dehydrogenase (acetyl-transferring)] phosphate.
Disruption Phenotype: Mutant animals are born at the expected Mendelian ratio, but they exhibit a decreased fertility. They are healthy at birth. At 3 weeks of age, they start showing growth retardation. At 12 weeks, they are 15% smaller than their wild- type littermates. Adults develop neurological abnormalities, such as tremors, epileptic seizures and hindlimb clasping. These neurological deficits can be completely abolished when mice are fed with a diet enriched in branched amino acids. {ECO:0000269 PubMed:16875466, ECO:0000269 PubMed:22956686}.
Function: Catalyzes the phosphorylation and inactivation of the branched-chain alpha-ketoacid dehydrogenase complex, the key regulatory enzyme of the valine, leucine and isoleucine catabolic pathways. Key enzyme that regulate the activity state of the BCKD complex (By similarity). {ECO:0000250}.
Induction: Expression in female liver is influenced by circadian rhythm.
Ptm: Autophosphorylated. {ECO:0000250}.
Similarity: Belongs to the PDK/BCKDK protein kinase family. {ECO:0000305}.
Similarity: Contains 1 histidine kinase domain. {ECO:0000255 PROSITE-ProRule:PRU00107}.
Subcellular Location: Mitochondrion matrix.
Subunit: Monomer. {ECO:0000250}.
Tissue Specificity: Ubiquitous.
GO function: ATP binding (ISS); [3-methyl-2-oxobutanoate dehydrogenase (acetyl-transferring)] kinase activity (IEA); protein kinase activity (IDA); protein serine/threonine kinase activity (ISS)
GO process: branched-chain amino acid catabolic process (ISS); phosphorylation (ISS); protein phosphorylation (IDA)
GO component: mitochondrial alpha-ketoglutarate dehydrogenase complex (ISS); mitochondrion (IDA)
Domains: Branched-chain alpha-ketoacid dehydrogenase kinase/Pyruvate dehydrogenase kinase, N-terminal; Histidine kinase-like ATPase, C-terminal domain; Signal transduction histidine kinase, core; Signal transduction histidine kinase-related protein, C-terminal